Secondary metabolite biosynthesis in Neonothopanus nambi (Agaricus nambi)

Class: Secondary metabolite biosynthesis

Member: Caffeoylpyruvate hydrolase, gene cph, UniProt A0A3G9JYJ6, EC 3.7.-.-
  (E)-caffeoylpyruvate + H2O => (E)-caffeate + pyruvate + H(+) [RHEA:71155] PMID:28508049
  Cofactors: Mg(2+), Mn(2+)
  Function: Caffeoylpyruvate hydrolase; part of the gene cluster that mediates the fungal bioluminescence cycle (PubMed:28508049, PubMed:30478037). Involved in the recycling of oxyluciferin, a pyruvic acid adduct of caffeic acid, to caffeic acid (PubMed:28508049, PubMed:30478037). The fungal bioluminescence cycle begins with the hispidin synthetase that catalyzes the formation of hispidin which is further hydroxylated by the hispidin-3-hydroxylase, yielding the fungal luciferin 3-hydroxyhispidin. The luciferase then produces an endoperoxide as a high-energy intermediate with decomposition that yields oxyluciferin (also known as caffeoylpyruvate) and light emission. Oxyluciferin can be recycled to caffeic acid by caffeoylpyruvate hydrolase (Probable) (PubMed:30478037).
  Evidence for the pathway: experimental (PMID:30478037)
Member: Hispidin-3-hydroxylase, gene h3h, UniProt A0A3G9K5C8, EC 1.-.-.-
  hispidin + NADH + O2 + H(+) => 3-hydroxyhispidin + NAD(+) + H2O [RHEA:71115]
  hispidin + NADPH + O2 + H(+) => 3-hydroxyhispidin + NADP(+) + H2O [RHEA:71119] PMID:26094784
  Cofactors: FAD
  Location: Membrane; Single-pass membrane protein
  Function: Hispidin-3-hydroxylase; part of the gene cluster that mediates the fungal bioluminescence cycle (PubMed:26094784, PubMed:30478037). Hydroxylates hispidin in order to produce the fungal luciferin 3-hydroxyhispidin (PubMed:26094784, PubMed:30478037). The fungal bioluminescence cycle begins with the hispidin synthetase that catalyzes the formation of hispidin which is further hydroxylated by the hispidin-3-hydroxylase, yielding the fungal luciferin 3-hydroxyhispidin. The luciferase then produces an endoperoxide as a high-energy intermediate with decomposition that yields oxyluciferin (also known as caffeoylpyruvate) and light emission. Oxyluciferin can be recycled to caffeic acid by caffeoylpyruvate hydrolase (Probable) (PubMed:30478037).
  Evidence for the pathway: experimental (PMID:30478037)
Member: Hispidin synthase, gene hisps, UniProt A0A3G9K3K9, EC 2.3.1.-
  (E)-caffeate + 2 malonyl-CoA + ATP + H(+) => hispidin + AMP + 2 CO2 + diphosphate + 2 CoA [RHEA:71123] PMID:30478037
  Function: PKS-NRPS hybrid synthetase; part of the gene cluster that mediates the fungal bioluminescence cycle (PubMed:30478037). Performs the biosynthesis of hispidin from caffeic acid by two cycles of addition of malonyl units followed by lactonization (PubMed:30478037). The fungal bioluminescence cycle begins with the hispidin synthetase that catalyzes the formation of hispidin which is further hydroxylated by the hispidin-3-hydroxylase, yielding the fungal luciferin 3-hydroxyhispidin. The luciferase then produces an endoperoxide as a high-energy intermediate with decomposition that yields oxyluciferin (also known as caffeoylpyruvate) and light emission. Oxyluciferin can be recycled to caffeic acid by caffeoylpyruvate hydrolase (Probable) (PubMed:30478037).
  Evidence for the pathway: experimental (PMID:30478037)
